Organism: Synechococcus sp. (strain RCC307)

Sub-pathway: CoA from (R)-pantothenate
Step 4 of 5: Phosphopantetheine adenylyltransferase, gene coaD (SynRCC307_1196), UniProt A5GT90, EC 2.7.7.3
  (R)-4'-phosphopantetheine + ATP + H(+) = 3'-dephospho-CoA + diphosphate [RHEA:19801]
  Cofactors: Mg(2+)
  Location: Cytoplasm
  Function: Reversibly transfers an adenylyl group from ATP to 4'-phosphopantetheine, yielding dephospho-CoA (dPCoA) and pyrophosphate.
  Evidence for the pathway: by sequence model

Pathway: coenzyme A biosynthesis (cofactor biosynthesis) in Synechococcus sp. (strain RCC307).
